2-dehydro-3-deoxyphosphooctonate aldolase (gene KDSA, UniProt Q5PNK8, HMDBP13849); also called 3-deoxy-D-manno-octulosonic acid 8-phosphate synthase, KDO-8-phosphate synthase, Phospho-2-dehydro-3-deoxyoctonate aldolase, KDO 8-P synthase, KDOPS

Organism: Salmonella enterica subsp. enterica serovar Paratyphi A str. ATCC 9150
EC: 2.5.1.55
Domains: DAHP_synth_1 (PF00793)

Pathways
3-deoxy-D-manno-octulosonate biosynthesis; Lipopolysaccharide biosynthesis (map00540)

Associated metabolites
Lipopolysaccharide

Gene Ontology
Biological process: keto-3-deoxy-D-manno-octulosonic acid biosynthetic process
Cellular component: cytoplasm
Molecular function: 3-deoxy-8-phosphooctulonate synthase activity

References
PMID 15531882